# Rex regulon

Organism: Staphylococcus capitis SK14
Source: RegPrecise 3
Regulator type: Transcription factor
Regulation mode: repressor
Size: 24 genes in 10 operons
Method: comparative genomics reconstruction; positions are relative to the first gene's start codon

Regulated operons:
- frp. Site: TTGTGAAAGTTTTCACAA at -197 (score 5.8). Genes: frp (STACA0001_0985): NAD(P)H-flavin oxidoreductase.
- ddh. Site: TTGTGAAAACTTTCACAA at -119 (score 5.8). Genes: ddh (STACA0001_0984): D-lactate dehydrogenase (EC 1.1.1.28).
- arcA-arcB-arcD-arcC-arcR. Site: TTGTGAATATAATCACAT at -77 (score 5.9). Genes: arcA (STACA0001_1845): Arginine deiminase (EC 3.5.3.6); arcB (STACA0001_1844): Ornithine carbamoyltransferase (EC 2.1.3.3); arcD (STACA0001_1843): Arginine/ornithine antiporter ArcD; arcC (STACA0001_1842): Carbamate kinase (EC 2.7.2.2); arcR (STACA0001_1841): Transcriptional regulator ArcR essential for anaerobic expression of the ADI pathway, Crp/Fnr family.
- adhB. Site: TTGTGAAAATATTCACAA at -36 (score 6.2). Genes: adhB (STACA0001_0960): Alcohol dehydrogenase (EC 1.1.1.1), Zn-dependent.
- srrA-srrB. Site: TTGAGATTTTTTTCACAT at -106 (score 5.2). Genes: srrA (STACA0001_1733): Staphylococcal respiratory response protein SrrA; srrB (STACA0001_1732): Staphylococcal respiratory response protein SrrB.
- STACA0001_1015. Site: TTGTGAAAAGTATCACAA at -94 (score 5.7). Genes: STACA0001_1015: conserved hypothetical protein.
- nirR-nasD-nasE-nasF. Site: ATGTGAATAAAATCACAA at -64 (score 6). Genes: nirR (STACA0001_1076): Sirohydrochlorin ferrochelatase (EC 4.99.1.4); nasD (STACA0001_1077): Nitrite reductase [NAD(P)H] large subunit (EC 1.7.1.4); nasE (STACA0001_1078): Nitrite reductase [NAD(P)H] small subunit (EC 1.7.1.4); nasF (STACA0001_1079): Uroporphyrinogen-III methyltransferase (EC 2.1.1.107).
- narK. Site: ATGTTCATTTTTTCACAA at -156 (score 4.9). Genes: narK (STACA0001_1087): nitrate-nitrite antiporter.
- narG-narH-narJ-narI-nreA-nreB-nreC. Site: TTGTGAAAAAATGTACAA at -89 (score 5.5). Genes: narG (STACA0001_1080): Respiratory nitrate reductase alpha chain (EC 1.7.99.4); narH (STACA0001_1081): Respiratory nitrate reductase beta chain (EC 1.7.99.4); narJ (STACA0001_1082): Respiratory nitrate reductase delta chain (EC 1.7.99.4); narI (STACA0001_1083): Respiratory nitrate reductase gamma chain (EC 1.7.99.4); nreA (STACA0001_1084): control of nitrate reduction protein NreA; nreB (STACA0001_1085): nitrate respiration regulation two-component system, sensor histidine kinase NreB; nreC (STACA0001_1086): two-component response regulator NreC.
- lctP. Site: TTGTGAAAAAGTTCACAA at -129 (score 5.9). Genes: lctP (STACA0001_1119): L-lactate permease.

Biological process: Energy metabolism
Effector: NADH
Regulator family: Rex
Regulator locus tag: STACA0001_0533
Regulog: Rex - Staphylococcaceae
